Pathway figure: We observed that chlorogenic acid showed binding affinity to interact with ctDNA, VEGF and VEGF receptors
Paper: Comparative in vitro/theoretical studies on the anti-angiogenic activity of date pollen hydro-alcoholic extract: Highlighting the important roles of its hot polyphenols. Hassan Rasouli, et al. Bioimpacts. 2018;8(4):281-294. PMC6209826, F10
Automatic matches of the figure's words to Homo sapiens gene names (unchecked): VEGFC, KDR, FGF2, FOS, EGFR, TGFB1, MMP1, PIK3CA, JUN, VEGFA, TP53, MMP3, MMP2, MTOR, FOXO3, FOXO1, ELN, MDM2, TIMP3, TIMP1, TIMP4, IL18, MMP14, TIMP2, TGFBI, PIK3CD, MMP9, PIK3CB

Caption: We observed that chlorogenic acid showed binding affinity to interact with ctDNA, VEGF and VEGF receptors. Apigenin interacted with ctDNA, VEGF and VEGFR-2. Also, apigenin-7-O-β-glucuronide has affinity to interact with ctDNA and VEGF. On the other hand, luteolin-7-O-β-glucuronide interacted with ctDNA and VEGFR-1. Except stigmasterol, other polyphenols interacted with critical residues in the structure of VEGF and VEGFRs with different binding energies. However, due to the critical roles of VEGF and VEGFRs in metastasis and angiogenesis,, among receptor tyrosine kinases (RTKs) their mode of action have widely studied over the past decades. These proteins are responsible for inducing angiogenesis and activating of PLCγ-PKC-MAPK signaling pathway. The VEGF signaling pathway is triggered with the interaction between VEGF and its specific receptor tyrosine kinases and activating the receptors through auto-phosphorylation of intrinsic tyrosine kinase domain. As shown in , the expression of VEGF-A can regulate the expression of other upstream or downstream proteins. Therefore, the inhibition of the interaction between VEGF and VEGFRs is an important way to prevent angiogenesis and the development of malignancy to other tissues. Various types of VEGF signaling cascade inhibitors including antagonistic VEGF mutants, soluble receptors, receptor antagonists, monoclonal antibodies, and deterrents of VEGF receptor function are used as anti-cancer drugs.
